Saccharomyces cerevisiae S288C: enzymatic reactions outside pathways, EC 3.3

Source: YeastPathways

Reactions:
- (9Z,15Z)-12,13-epoxy-octadeca-9,15-dienoate + H2O => (9Z,15Z)-12,13-dihydroxyoctadeca-9,15-dienoate (EC 3.3.2.10; RXN-12142)
   enzyme: bifunctional aminopeptidase/epoxide hydrolase, encoded by LAP2 (YNL045W)
   enzyme: epoxide hydrolase, encoded by YNR064C
- (12Z,15Z)-9,10-epoxyoctadeca-12,15-dienoate + H2O => (12Z,15Z)-9,10-dihydroxyoctadeca-12,15-dienoate (EC 3.3.2.10; RXN-12141)
   enzyme: bifunctional aminopeptidase/epoxide hydrolase, encoded by LAP2 (YNL045W)
   enzyme: epoxide hydrolase, encoded by YNR064C
- (9Z,12Z)-15,16-epoxyoctadeca-9,12-dienoate + H2O => (9Z,12Z)-15,16-dihydroxyoctadeca-9,12-dienoate (EC 3.3.2.10; RXN-12140)
   enzyme: bifunctional aminopeptidase/epoxide hydrolase, encoded by LAP2 (YNL045W)
   enzyme: epoxide hydrolase, encoded by YNR064C
- vernolate + H2O => (9Z)-12,13-dihydroxyoctadeca-9-enoate (EC 3.3.2.10; RXN-12134)
   enzyme: bifunctional aminopeptidase/epoxide hydrolase, encoded by LAP2 (YNL045W)
   enzyme: epoxide hydrolase, encoded by YNR064C
- H2O + leukotriene A4 => leukotriene B4 (EC 3.3.2.6; LEUKOTRIENE-A4-HYDROLASE-RXN)
   enzyme: leukotriene A4 hydrolase, encoded by LAP2 (YNL045W)
